References for The Bionic TransMembrane NanoChannel (BTM-NC) Family (TC 1.D.232)

Liu, Y.L., S.Y. Yu, R. An, Y. Miao, D. Jiang, D. Ye, J.J. Xu, and W.W. Zhao. (2023). A Fast and Reversible Responsive Bionic Transmembrane Nanochannel for Dynamic Single-Cell Quantification of Glutathione. ACS Nano. [Epub: Ahead of Print]